Ortholog: Simplexvirus envelope glycoprotein N
KEGG ortholog K26026
Symbol: gN, UL49.5

Pathways
  Virion - Herpesvirus (map03266)

Functional classification
  KEGG Orthology (KO) > Brite Hierarchies > Viral protein families > Viral proteins
  Viral proteins > dsDNA viruses > Human herpes simplex virus 1/2

References
  Striebinger H et al. Subcellular Trafficking and Functional Relationship of the HSV-1 Glycoproteins N and M. Viruses 8:83 (2016) doi:10.3390/v8030083
